Pathway figure: Redox involvement in the different metabolic dependencies described for CSCs
Paper: Metabolism-Based Therapeutic Strategies Targeting Cancer Stem Cells. Petra Jagust, et al. Front Pharmacol. 2019;10:203. PMC6438930, F3

Caption: Redox involvement in the different metabolic dependencies described for CSCs. CSCs bear diverse metabolic dependencies in a tumor and context-dependent manner: (1) Aerobic glycolysis, controlled by MYC; (2) OxPhos, fuelled by different microenvironmental substrates and controlled by Imp2 or PGC-1α; (3) Lipid metabolism, increasing either fatty acid synthesis and storage in lipid droplets (LDs) or utilization via mitochondrial FAO; (4) CSCs can be dependent on alternative substrates and pathways such as aminoacids, ketone bodies, PPP or purines. Interestingly, the metabolic phenotypes described for CSCs ensure the maintenance of cellular redox state. Keeping redox balance is crucial for CSCs in order to maintain their stemness characteristics, differentiation ability and resistance to chemo and radiotherapy, constituting one of the most important vulnerabilities independently of their origin or cellular context. ROS – reactive oxygen species, OxPhos – oxidative phosphorylation, LDs – lipid droplets, PPP – pentose phosphate pathway, FAO – fatty acid oxidation, TCA – tricarboxylic acid cycle.
